hhip, hedgehog interacting protein (Danio rerio)

Lipid-related gene in the LIPID MAPS Proteome Database (LMP011568). Gene ID 326102. UniProt A1A5I0.

Synonyms: fd99f01; wu:fc52e12; wu:fd99f01; zgc:153478
GO function: oxidoreductase activity, acting on the CH-OH group of donors, quinone or similar compound as acceptor (IEA); quinone binding (IEA)
GO process: carbohydrate metabolic process (IEA)
Domains: EGF-like, conserved site; Epidermal growth factor-like domain; Glc/Sorbosone_DH; Six-bladed beta-propeller, TolB-like; Soluble quinoprotein glucose/sorbosone dehydrogenase